N-Acyl-L-homoserine
KEGG compound C18061

Reactions
- N-Acyl-L-homoserine lactone + H2O <=> N-Acyl-L-homoserine (R08970, EC 3.1.1.81)
